Curated chemical-gene interactions, Comparative Toxicogenomics Database
Organism: Homo sapiens

The compound results in decreased expression of mRNA:
- BAD, BCL2L1, CCND1, CDKN1B (PMID 19694485)

Compound: 2,2'-cyclohexane-1,2-diylbis(azanediyl)bis(methylene)diphenoldichloroplatinum(II) (MeSH C546571)
